Reaction: 5,6,7,8-Tetrahydro-2-naphthoic acid <-> Decahydro-2-naphthoic acid (SABIO-RK)
Pathways: Microbial metabolism in diverse environments; Naphthalene degradation
KEGG Reaction: R06899